NosF protein (nosF, PA3394)

Organism: Pseudomonas aeruginosa PAO1
Location: Cytoplasmic
Specific function: ATPase activity, ATP binding